Automatic matches of the figure's words to Homo sapiens gene names (unchecked): FGFR1, FGFR2, FGFR3, FGFR4, FGFRL1, PLCG1, PLCG2, FGF1, FGF2, FGF3, FGF4, FGF5, FGF6, FGF7, FGF8, FGF9, FGF10, FGF11, FGF12, FGF13, FGF14, FGF16, FGF17, FGF18, FGF19, FGF20, FGF21, FGF22, FGF23, PRRT2, PRKCA, PRKCB, PRKCD, PRKCE, PRKCG, PRKCH, PRKCI, PRKCQ, PRKCZ, PRKD3, MAPK1, MAPK3, MAPK11, MAPK12, MAPK13, MAPK14, MAPK8, MAPK9, MAPK10, MAPT, CAMKK2, GSK3A, GSK3B, PRKAA1, PRKAA2, PRKAB1, PRKAB2, PRKAG1, PRKAG2, PRKAG3, RHOA, MTG1, ITPR1, ITPR3

Caption: Schematic representation of the PLCγ pathway’s role in cytoskeletal regulation during axon guidance. Activated by FGF signaling, PLCγ hydrolyzes PIP2 to generate DAG and IP3. DAG activates PKC, which phosphorylates actin-binding proteins (calponin and caldesmon) via MAPK to modulate actin polymerization and stress fibers, while PKC-MAPK also targets tau to influence microtubule stability. DAG directly regulates neurofilament phosphorylation, which is critical for axonal integrity. IP3 elevates Ca2⁺ levels via IP3 receptors, engaging Ca2⁺-dependent kinases like GSK3β and AMPK, which further modulate cytoskeletal dynamics. RhoA GTPase is involved in coordinating actin remodeling. Red arrows: the sequence of signals activation
Paper: FGF-Mediated Axon Guidance: Role of Downstream Signaling Pathways in Cytoskeletal Control. Jiyuan Li, et al. Cells. 2025 Jun;14(11). PMC12153588, F8
Pathway figure: PLCG pathway’s role in cytoskeletal regulation during axon guidance
